Organism: Campylobacter curvus (strain 525.92)

Member: Queuine tRNA-ribosyltransferase, gene tgt (Ccur92_09230), UniProt A7GYD5, EC 2.4.2.29
  7-aminomethyl-7-carbaguanine + guanosine(34) in tRNA = 7-aminomethyl-7-carbaguanosine(34) in tRNA + guanine [RHEA:24104]
  Cofactors: Zn(2+)
  Evidence for the pathway: by sequence model

Pathway: tRNA-queuosine biosynthesis (trna modification) in Campylobacter curvus (strain 525.92).
